TCM Regulates PI3K/Akt Signal Pathway to Intervene Atherosclerotic Cardiovascular Disease
TCM Regulates PI3K/Akt Signal Pathway to Intervene Atherosclerotic Cardiovascular Disease. Jiali Liu, et al. Evid Based Complement Alternat Med. 2021;2021:4854755. PMC8702326, F2

PI3K/Akt signaling pathway regulates cell metabolism and affects AS. ↑ represents activation, and ⊥ represents inhibition.
